Pathway figure: Rickettsia species must import host isoprenes and terpenoids for the synthesis of ubiquinone and the lipid carrier of lipid I and O-antigen
Paper: Wholly Rickettsia! Reconstructed Metabolic Profile of the Quintessential Bacterial Parasite of Eukaryotic Cells. Timothy P. Driscoll, et al. mBio. 2017 Sep-Oct;8(5):e00859-17. PMC5615194, F3
Automatic matches of the figure's words to Homo sapiens gene names (unchecked): TCF23, UPP1, FMN1, COQ7

Caption: Rickettsia species must import host isoprenes and terpenoids for the synthesis of ubiquinone and the lipid carrier of lipid I and O-antigen. (A) In the absence of a mevalonate or MEP/DOXP pathway for terpenoid synthesis, Rickettsia species must import IPP from the host. If Idi is present, as it is in some species, DMAPP can be synthesized to provide dimethylallyl phosphate for the ubiquinone (CoQ8) pathway. Otherwise, DMAPP must also be imported from the host. Dashed orange lines indicate that no enzymes are present to use IPP and DMAPP for GPP generation, and thus, FPP must also be acquired from the host. Gray circles depict holes in the pathways for the generation of both GPP and FPP. Host-acquired IPP and FPP can then be used by undecaprenyl diphosphate synthase (IspU) and octaprenyl-diphosphate synthase (IspB) to generate terpenoid backbones UPP and ODP, respectively. Via phosphatidylglycerophosphatase B (PgpB), UPP is then converted to di-trans,poly-cis-undecaprenyl phosphate, the lipid carrier for lipid I (green) and O-antigen (light blue). OPP and PHBA are used by PHBA polyprenyltransferase (UbiA) to initiate CoQ8synthesis (brown). The lack of enzymes to either synthesize chorismate or convert it to PHBA indicates that rickettsiae must import host PHBA, which is an essential host metabolite provided by diet and/or the microbiome. The gray circle indicates a hole (UbiC) in the CoQ8synthesis pathway. Note that all rickettsial genomes encode UbiB, a putative kinase with an unknown role in CoQ8 biosynthesis (). (B) Genes involved in terpenoid backbone and CoQ8 biosynthesis are largely conserved. The complete distributions of these genes in 84 Rickettsia genomes (see ) indicate that the most basal lineage of spotted fever group rickettsiae (R. tamurae, R. monacensis, REIP, and R. buchneri strains) lacks idi and thus must also acquire DMAPP from the host.
